Pathway figure: GAS5 lncRNA regulates cellular stress responses through multiple mechanisms
Paper: Non-Coding RNA Signatures of B-Cell Acute Lymphoblastic Leukemia. Princess D. Rodriguez, et al. Int J Mol Sci. 2021 Mar;22(5):2683. PMC7961854, F3

Caption: GAS5 lncRNA regulates cellular stress responses through multiple mechanisms. (A) Various cellular stressors, including serum or nutrient deprivation as well as various drug treatments, result in the inhibition of translation and the accumulation of GAS5 transcripts, whereby GAS5 negatively regulates cell proliferation and survival. (B) The GAS5 RNA molecule comprises three separate regions that mediate the effect of GAS5 on cell growth through distinctive mechanisms. These regions are divided into 3 modules: a 5′ unstructured region, a highly structured core region, and a 3′ terminal glucocorticoid receptor (GR) binding region. Functional analysis indicates that the 5′ module mediates the effect of GAS5 on basal cell survival and reducing the rate of cell cycle, whereas the core module is required for mediating the effects of mTOR inhibitors. (C) The mechanisms by which GAS5 regulate cell proliferation in GR-dependent (left) and GR-independent means (right) are shown. For the GR-dependent process, GAS5 functions as a glucocorticoid response element (GRE) decoy effectively sequestering GR from GRE elements in DNA and suppressing GR-dependent gene expression and cellular proliferation. For the GR-independent growth control, GAS5 can function as a miRNA sponge to regulate signaling pathways. Additionally, inhibition of the mTOR pathway downstream of PI3K/AKT signaling depends on GAS5.
